Pathway figure: Proposed model illustrated the role of hsa_circ_0110102/miR-580-5p/PPARA/CCL2 signaling in regulating HCC metastasis
Paper: CircRNA hsa_circ_0110102 inhibited macrophage activation and hepatocellular carcinoma progression via miR-580-5p/PPARα/CCL2 pathway. Xinxing Wang, et al. Aging (Albany NY). 2021 Apr 30;13(8):11969-11987. PMC8109088, F8
Text mining of the figure suggests these Homo sapiens genes: NDUFA13, CCR2, PPARA, CCL2

Caption: The proposed model illustrated the role of hsa_circ_0110102/miR-580-5p/PPARα/CCL2 signaling in regulating HCC metastasis. hsa_circ_0110102 was downregulated in patients with HCC and metastasis or recurrence and bound to miR-580-5p, which targeted PPARα 3′ UTR to down-regulate its expression level, and increased the synthesis and secretion of CCL2 from HCC cells to tumor microenvironment. CCL2 activate the COX-2/PGE2 pathway in macrophage via FoxO1 in a p38 MAPK-dependent manner, which increased the proliferation and invasion of HCC cells.
